Reaction: AH2 (MNXM1102421) + (2E)-glutaconyl-CoA (MNXM725881) = glutaryl-CoA (MNXM1104451) + A (MNXM35)
Not balanced or not checked.

The same reaction in each source database:
- ModelSEED: Glutaryl-CoA + A = Glutaconyl-1-CoA + AH2

Names: glutaryl-CoA:(acceptor) 2,3-oxidoreductase (non-decarboxylating); Glutaryl-CoA:(acceptor) 2,3-oxidoreductase; R05579; glutaryl-CoA dehydrogenase (acceptor)
EC numbers: 1.3.99.32 (glutaryl-CoA dehydrogenase (acceptor)); 1.3.99.7 (Transferred entry: 1.3.8.6)
Source identifiers: ModelSEED rxn06938
MetaNetX MNXR189497
